MNXR200288: reaction in the MetaNetX namespace

Reaction: benzoyl-CoA (MNXM1363941) + salicyl alcohol (MNXM1855) = salicyl benzoate (MNXM1560015) + CoA (MNXM727276)
Mass and charge balanced.
Compounds:
- benzoyl-CoA (MNXM1363941; chebi:57369), C28H36N7O17P3S, charge -4, SMILES CC(C)(COP(=O)([O-])OP(=O)([O-])OC[C@H]1O[C@@H](N2C=NC3=C2N=CN=C3N)[C@H](O)[C@@H]1OP(=O)([O-])[O-])[C@@H](O)C(=O)NCCC(=O)NCCSC(=O)C1=CC=CC=C1
- salicyl alcohol (MNXM1855; chebi:16464), C7H8O2, charge 0, SMILES OCC1=C(O)C=CC=C1
- salicyl benzoate (MNXM1560015; metacycM:CPD-26326), C14H12O3, charge 0, SMILES O=C(OCC1=CC=CC=C1O)C1=CC=CC=C1
- CoA (MNXM727276; chebi:57287), C21H32N7O16P3S, charge -4, SMILES CC(C)(COP(=O)([O-])OP(=O)([O-])OC[C@H]1O[C@@H](N2C=NC3=C2N=CN=C3N)[C@H](O)[C@@H]1OP(=O)([O-])[O-])[C@@H](O)C(=O)NCCC(=O)NCCS
EC numbers: 2.3.1

The same reaction in each source database:
- MetaCyc RXN-23786: benzoyl-CoA + salicyl alcohol => salicyl benzoate + coenzyme A
